Triradylglycerols

SwissLipids class SLM:000117141.
Parent class: Glycerolipids
SMILES: [empty]
ChEBI: CHEBI:76579
Subclasses: Triacylglycerol; Monoalkyldiacylglycerol
Lipid structures in the class: 1